Candidate Homo sapiens genes, from OCR of the figure and alias matching: TNF, BAX, BID

Caption: The perforin-granzyme, intrinsic (mitochondrial) and extrinsic apoptotic pathway. The extrinsic pathway is triggered via ligation of cell surface death receptors from the tumor necrosis factor (TNF) receptor family with death ligands (e.g., FAS ligand or TNFα) on the outside of the cell membrane. Subsequently, a multiprotein complex: death-inducing signaling complex (DISC) is created on the cytosolic side of the cell membrane resulting in activation of pro-caspase 8. The initiator caspase 8 subsequently activates the effector caspases (caspase-3 and 7), that cleave cellular proteins and promotes the apoptotic machinery. The perforin-granzyme and intrinsic apoptotic pathways are described in the text.
Paper: BCL-2 Proteins in Pathogenesis and Therapy of B-Cell Non-Hodgkin Lymphomas. Magdalena Klanova, et al. Cancers (Basel). 2020 Apr;12(4):938. PMC7226356, Figure 1
Pathway figure: Perforin-granzyme, intrinsic (mitochondrial) and extrinsic apoptotic pathway
